A biosynthetic gene cluster
Organism: Streptomyces sp. NRRL S-146 (NCBI taxon 1463884)
Biosynthetic class: ribosomal, RiPP
Locus: NZ_JOAW01000056.1, positions 3033-5863
Annotation: completeness unknown, quality questionable.

Genes, in cluster order
- IH29_RS0109280 (WP_031104468.1; 180 aa, - strand): membrane protein
- IH29_RS0109285 (WP_031104469.1; 143 aa, - strand): lasso peptide biosynthesis B2 protein. predicted role: biosynthetic; domains PF13471
- IH29_RS54005 (WP_234325512.1; 55 aa, - strand): PqqD family peptide modification chaperone. predicted role: biosynthetic, additional; domains PF05402, Stand_Alone_Lasso_RRE
- IH29_RS50070 (524 aa, - strand): asparagine synthase-related protein. predicted role: biosynthetic; domains Asn_synthase

References: PMID 28244986

This cluster makes anantin B1, anantin B2 (MIBiG BGC0001506).

Compounds
- anantin B1: C88H109N21O22, 1811.8056 Da; SMILES CC[C@H](C)[C@H]1C(=O)NCC(=O)N[C@H](C(=O)NCC(=O)N[C@H](C(=O)N[C@@H](CC(=O)NCC(=O)N[C@H](C(=O)N1)CC2=CC=CC=C2)C(=O)N[C@@H]([C@@H](C)CC)C(=O)N[C@@H](CC3=CC=CC=C3)C(=O)NCC(=O)N[C@@H](CC4=CN=CN4)C(=O)N[C@@H](CC5=CC=C(C=C5)O)C(=O)N[C@@H](CO)C(=O)NCC(=O)NCC(=O)N[C@@H](CC6=CC=CC=C6)C(=O)O)CC(=O)N)CC7=CNC8=CC=CC=C87; bioactivity: inhibitor; database ids pubchem:124080858
- anantin B2: C79H100N20O21, 1664.7372 Da; SMILES CC[C@H](C)[C@H]1C(=O)NCC(=O)N[C@H](C(=O)NCC(=O)N[C@H](C(=O)N[C@@H](CC(=O)NCC(=O)N[C@H](C(=O)N1)CC2=CC=CC=C2)C(=O)N[C@@H]([C@@H](C)CC)C(=O)N[C@@H](CC3=CC=CC=C3)C(=O)NCC(=O)N[C@@H](CC4=CN=CN4)C(=O)N[C@@H](CC5=CC=C(C=C5)O)C(=O)N[C@@H](CO)C(=O)NCC(=O)NCC(=O)O)CC(=O)N)CC6=CNC7=CC=CC=C76; bioactivity: inhibitor; database ids pubchem:124080861